flavin reductase (NADPH)
Rhea reaction RHEA:19377

Enzyme classification: EC 1.5.1.30, flavin reductase (NADPH); EC 1.5.1.41, riboflavin reductase [NAD(P)H]
Equation: reduced riboflavin + NADP(+) = riboflavin + NADPH + 2 H(+)
Left side:
- reduced riboflavin [1,5-dihydroriboflavin]: CHEBI:17607; formula C17H22N4O6, charge 0; SMILES Cc1cc2c(cc1C)N(C[C@H](O)[C@H](O)[C@H](O)CO)c1[nH]c(=O)[nH]c(=O)c1N2
- NADP(+) [NADP(3−)]: CHEBI:58349; formula C21H25N7O17P3, charge -3; SMILES NC(=O)c1ccc[n+]([C@@H]2O[C@H](COP(=O)([O-])OP(=O)([O-])OC[C@H]3O[C@@H](n4cnc5c(N)ncnc54)[C@H](OP(=O)([O-])[O-])[C@@H]3O)[C@@H](O)[C@H]2O)c1
Right side:
- riboflavin [riboflavin(1−)]: CHEBI:57986; formula C17H19N4O6, charge -1; SMILES Cc1cc2nc3c(=O)[n-]c(=O)nc-3n(C[C@H](O)[C@H](O)[C@H](O)CO)c2cc1C
- NADPH [NADPH(4−)]: CHEBI:57783; formula C21H26N7O17P3, charge -4; SMILES NC(=O)C1=CN([C@@H]2O[C@H](COP(=O)([O-])OP(=O)([O-])OC[C@H]3O[C@@H](n4cnc5c(N)ncnc54)[C@H](OP(=O)([O-])[O-])[C@@H]3O)[C@@H](O)[C@H]2O)C=CC1
- 2 x H(+) [hydron]: CHEBI:15378; formula H, charge 1; SMILES [H+]
Reaction SMILES (left to right): CC1=C(C)C=C2C(=C1)N/C1=C(/NC(=O)NC1=O)N2C[C@H](O)[C@H](O)[C@H](O)CO.NC(=O)C1=CC=C[N+]([C@@H]2O[C@H](COP(=O)([O-])OP(=O)([O-])OC[C@H]3O[C@@H](N4C=NC5=C4N=CN=C5N)[C@H](OP(=O)([O-])[O-])[C@@H]3O)[C@@H](O)[C@H]2O)=C1>>CC1=C(C)C=C2C(=C1)/N=C1C(=O)[N-]C(=O)\N=C/1N2C[C@H](O)[C@H](O)[C@H](O)CO.NC(=O)C1=CN([C@@H]2O[C@H](COP(=O)([O-])OP(=O)([O-])OC[C@H]3O[C@@H](N4C=NC5=C4N=CN=C5N)[C@H](OP(=O)([O-])[O-])[C@@H]3O)[C@@H](O)[C@H]2O)C=CC1.[H+].[H+]
Status: approved, chemically balanced.
Gene Ontology function: GO:0042602 riboflavin reductase (NADPH) activity
Cross-references: EcoCyc NADPH-DEHYDROGENASE-FLAVIN-RXN; MetaCyc NADPH-DEHYDROGENASE-FLAVIN-RXN; EcoCyc RXN-12445; MetaCyc RXN-12445; KEGG R05707

Enzymes curated in Swiss-Prot (9 proteins, 9 organisms):
- Aquarana catesbeiana (American bullfrog) (Rana catesbeiana): BLVRB, Flavin reductase (NADPH) (P55736; physiological direction right-to-left; experimental; PMID:2172227)
- Homo sapiens (Human): BLVRB, Flavin reductase (NADPH) (P30043; physiological direction right-to-left; experimental; PMID:10620517, PMID:18241201, PMID:27207795)
- Lentzea aerocolonigenes (Lechevalieria aerocolonigenes) (Saccharothrix aerocolonigenes): rbmH, Flavin reductase (NADPH) (Q8KI76; experimental; PMID:15743914)
- Salmonella typhimurium (strain LT2 / SGSC1412 / ATCC 700720): fre, NAD(P)H-flavin reductase (Q9L6L9; experimental; PMID:10894741)
- Bos taurus (Bovine): BLVRB, Flavin reductase (NADPH) (P52556; physiological direction right-to-left; by similarity)
- Escherichia coli (strain K12): fre, NAD(P)H-flavin reductase (P0AEN1; by similarity)
- Escherichia coli O157:H7: fre, NAD(P)H-flavin reductase (P0AEN3; by similarity)
- Escherichia coli O6:H1 (strain CFT073 / ATCC 700928 / UPEC): fre, NAD(P)H-flavin reductase (P0AEN2; by similarity)
- Mus musculus (Mouse): Blvrb, Flavin reductase (NADPH) (Q923D2; physiological direction right-to-left; by similarity)

Literature: PMID:2050627, PMID:3453680, PMID:10353815, PMID:10620517, PMID:3305505
